PHAs Metabolism in Pseudomonas putida KT2440
Subsystem of iJN1463, a genome-scale metabolic model of Pseudomonas putida KT2440. It holds 152 reactions and 11 genes.

reaction | equation | compartment | EC | gene rule | PMID
3 Hydroxyacyl ACPCoA Transacylase | (R)-3-Hydroxydecanoyl-[acyl-carrier protein] + Coenzyme A <-> Acyl carrier protein + (R)-Hydroxydecanoyl-CoA | cytosol | - | PP_1408 | -
3 Hydroxyacyl ACPCoA Transacylase | (R)-3-Hydroxydodecanoyl-[acyl-carrier protein] + Coenzyme A <-> Acyl carrier protein + (R)-3-Hydroxydodecanoyl-CoA | cytosol | - | PP_1408 | -
3 Hydroxyacyl ACPCoA Transacylase | (R)-3-hydroxy-cis-dodec-5-enoyl-[acyl-carrier protein] + Coenzyme A <-> Acyl carrier protein + (R)-Hydroxydodecanoyl-5-en-CoA | cytosol | - | PP_1408 | -
3 Hydroxyacyl ACPCoA Transacylase | (R)-3-Hydroxytetradecanoyl-[acyl-carrier protein] + Coenzyme A <-> Acyl carrier protein + (R)-3-hydroxytetradecanoyl-coa | cytosol | - | PP_1408 | -
3 Hydroxyacyl ACPCoA Transacylase | (R)-3-hydroxy-cis-myristol-7-eoyl-[acyl-carrier protein] + Coenzyme A <-> Acyl carrier protein + (R)-3-hydroxy-cis-myristol-7-eoyl-CoA | cytosol | - | PP_1408 | -
3 Hydroxyacyl ACPCoA Transacylase | (R)-3-Hydroxyhexanoyl-[acyl-carrier protein] + Coenzyme A <-> Acyl carrier protein + (R)-Hydroxyhexanoyl-CoA | cytosol | - | PP_1408 | -
3 Hydroxyacyl ACPCoA Transacylase | (R)-3-Hydroxyoctanoyl-[acyl-carrier protein] + Coenzyme A <-> Acyl carrier protein + (R)-Hydroxyoctanoyl-CoA | cytosol | - | PP_1408 | -
Poly  3 hydroxyalkanoate  polymerase | Pre existent Polyhydroxyalkanoate granule + (R)-Hydroxyoctanoyl-CoA -> C80 Medium chain length aliphatic Polyhydroxyalkanoate + Coenzyme A | cytosol | - | phaA [PP_5003] or phaC-II [PP_5005] | -
Poly 3 hydroxyalkanoate depolymerase  C80 | C80 Medium chain length aliphatic Polyhydroxyalkanoate + H2O -> Pre existent Polyhydroxyalkanoate granule + 3 hydroxyoctanoic acid + H+ | cytosol | - | phaB [PP_5004] | -
Poly  3 hydroxyalkanoate  polymerase | Pre existent Polyhydroxyalkanoate granule + (R)-Hydroxydecanoyl-CoA -> C100 Medium chain length aliphatic Polyhydroxyalkanote + Coenzyme A | cytosol | - | phaA [PP_5003] or phaC-II [PP_5005] | -
Poly 3 hydroxyalkanoate depolymerase  C100 | C100 Medium chain length aliphatic Polyhydroxyalkanote + H2O -> Pre existent Polyhydroxyalkanoate granule + 3 hydroxydecanoic acid + H+ | cytosol | - | phaB [PP_5004] | -
Poly  3 hydroxyalkanoate  polymerase | Pre existent Polyhydroxyalkanoate granule + 3 Hydroxy 4Z decenoyl CoA -> C101 Medium chain length aliphatic Polyhydroxyalkanote + Coenzyme A | cytosol | - | phaA [PP_5003] or phaC-II [PP_5005] | -
Poly 3 hydroxyalkanoate depolymerase  C101 | C101 Medium chain length aliphatic Polyhydroxyalkanote + H2O -> Pre existent Polyhydroxyalkanoate granule + 3 Hydroxy 4Z decenic acid + H+ | cytosol | - | phaB [PP_5004] | -
Poly  3 hydroxyalkanoate  polymerase | Pre existent Polyhydroxyalkanoate granule + (R)-3-Hydroxydodecanoyl-CoA -> C120 Medium chain length Polyhydroxyalkanoate + Coenzyme A | cytosol | - | phaA [PP_5003] | -
Poly 3 hydroxyalkanoate depolymerase  C120 | C120 Medium chain length Polyhydroxyalkanoate + H2O -> Pre existent Polyhydroxyalkanoate granule + 3 Hydroxydodecanoic acid + H+ | cytosol | - | phaB [PP_5004] | -
Poly  3 hydroxyalkanoate  polymerase | Pre existent Polyhydroxyalkanoate granule + (R)-Hydroxydodecanoyl-5-en-CoA -> C121 Medium chain length Polylydroxyalkanoate + Coenzyme A | cytosol | - | phaA [PP_5003] | -
Poly 3 hydroxyalkanoate depolymerase  C121 | C121 Medium chain length Polylydroxyalkanoate + H2O -> Pre existent Polyhydroxyalkanoate granule + 3 Hydroxydodecanoic 5 en acid + H+ | cytosol | - | phaB [PP_5004] | -
Poly  3 hydroxyalkanoate  polymerase | Pre existent Polyhydroxyalkanoate granule + 3 hydroxy 6Z dodedecenyl CoA -> C121d5 Medium chain length Polyhydroxyalkanoate + Coenzyme A | cytosol | - | phaA [PP_5003] | -
Poly 3 hydroxyalkanoate depolymerase  C121d6 | C121d5 Medium chain length Polyhydroxyalkanoate + H2O -> Pre existent Polyhydroxyalkanoate granule + 3 Hydroxydodecanoic 6 en acid + H+ | cytosol | - | phaB [PP_5004] | -
Poly  3 hydroxyalkanoate  polymerase | Pre existent Polyhydroxyalkanoate granule + (R)-3-hydroxytetradecanoyl-coa -> C140 Medium chain length Polylydroxyalkanoate + Coenzyme A | cytosol | - | phaA [PP_5003] | -
Poly 3 hydroxyalkanoate depolymerase  C140 | C140 Medium chain length Polylydroxyalkanoate + H2O -> Pre existent Polyhydroxyalkanoate granule + 3 Hydroxytetradecanoic acid + H+ | cytosol | - | phaB [PP_5004] | -
Poly  3 hydroxyalkanoate  polymerase | Pre existent Polyhydroxyalkanoate granule + (R)-3-hydroxy-cis-myristol-7-eoyl-CoA -> C141 Medium chain length Polyhydroxyalkanoate + Coenzyme A | cytosol | - | phaA [PP_5003] | -
Poly 3 hydroxyalkanoate depolymerase  C141 | C141 Medium chain length Polyhydroxyalkanoate + H2O -> Pre existent Polyhydroxyalkanoate granule + 3 hydroxy cis myristol 7 en + H+ | cytosol | - | phaB [PP_5004] | -
Poly  3 hydroxyalkanoate  polymerase | Pre existent Polyhydroxyalkanoate granule + 3 hydroxy 5Z tetradecenyl CoA -> C141 Medium chain length Polyhydroxyalkanoate cis 5 + Coenzyme A | cytosol | - | phaA [PP_5003] | -
Poly 3 hydroxyalkanoate depolymerase  C141 | C141 Medium chain length Polyhydroxyalkanoate cis 5 + H2O -> Pre existent Polyhydroxyalkanoate granule + 3 hydroxy 5Z tetradecenic acid + H+ | cytosol | - | phaB [PP_5004] | -
Poly  3 hydroxyalkanoate  polymerase | Pre existent Polyhydroxyalkanoate granule + 3 hydroxy 5Z 8Z tetradecedienyl CoA -> C142 Medium chain length Polyhydroxyalkanoate + Coenzyme A | cytosol | - | phaA [PP_5003] | -
Poly 3 hydroxyalkanoate depolymerase  C142 | C142 Medium chain length Polyhydroxyalkanoate + H2O -> Pre existent Polyhydroxyalkanoate granule + 3 hydroxy 5Z 8Z tetradecedienic acid + H+ | cytosol | - | phaB [PP_5004] | -
Poly  3 hydroxyalkanoate  polymerase | Pre existent Polyhydroxyalkanoate granule + (R)-Hydroxyhexanoyl-CoA -> C60 Medium chain length aliphatic Polyhydroxyalkanoate + Coenzyme A | cytosol | - | phaA [PP_5003] or phaC-II [PP_5005] | -
Poly 3 hydroxyalkanoate depolymerase  C60 | C60 Medium chain length aliphatic Polyhydroxyalkanoate + H2O -> Pre existent Polyhydroxyalkanoate granule + 3 hydroxyhexanoic acid + H+ | cytosol | - | phaB [PP_5004] | -
Poly  3 hydroxyalkanoate  polymerase  R 3 Hydroxybutanoyl CoA | (R)-3-Hydroxybutyryl-CoA + Pre existent Polyhydroxyalkanoate granule -> C40 Medium chain length aliphatic Polyhydroxyalcanoate + Coenzyme A | cytosol | - | phaA [PP_5003] or phaC-II [PP_5005] | -
Poly 3 hydroxyalkanoate depolymerase  C40 | C40 Medium chain length aliphatic Polyhydroxyalcanoate + H2O -> Pre existent Polyhydroxyalkanoate granule + (R)-3-Hydroxybutanoate + H+ | cytosol | - | phaB [PP_5004] | -
Poly  3 hydroxyalkanoate  polymerase  R 3 Hydroxypentanoyl CoA | Pre existent Polyhydroxyalkanoate granule + 3 Hydroxpypentoyl CoA -> C50 Medium chain length aliphatic Polyhydroxyalkanoate + Coenzyme A | cytosol | - | phaC-II [PP_5005] or phaA [PP_5003] | -
Poly 3 hydroxyalkanoate depolymerase  C50 | C50 Medium chain length aliphatic Polyhydroxyalkanoate + H2O -> Pre existent Polyhydroxyalkanoate granule + 3 Hydroxypentanoic acid + H+ | cytosol | - | phaB [PP_5004] | -
Poly  3 hydroxyalkanoate  polymerase  R 3 Hydroxyheptanoyl CoA | Pre existent Polyhydroxyalkanoate granule + 3 Hydroxyheptanoyl CoA -> C70 Medium chain length aliphatic Polyhydroxyalkanoate + Coenzyme A | cytosol | - | phaC-II [PP_5005] or phaA [PP_5003] | -
Poly 3 hydroxyalkanoate depolymerase  C70 | C70 Medium chain length aliphatic Polyhydroxyalkanoate + H2O -> Pre existent Polyhydroxyalkanoate granule + 3 hydroxyheptanoic acid + H+ | cytosol | - | phaB [PP_5004] | -
Poly  3 hydroxyalkanoate  polymerase  R 3 Hydroxynonanoyl CoA | Pre existent Polyhydroxyalkanoate granule + 3 Hydroxynonanoyl CoA -> C90 Medium chain length aliphatic Polyhydroxyalkanoate + Coenzyme A | cytosol | - | phaC-II [PP_5005] or phaA [PP_5003] | -
Poly 3 hydroxyalkanoate depolymerase  C90 | C90 Medium chain length aliphatic Polyhydroxyalkanoate + H2O -> Pre existent Polyhydroxyalkanoate granule + 3 hydroxynonanoic acid + H+ | cytosol | - | phaB [PP_5004] | -
Poly  3 hydroxyalkanoate  polymerase  R 3 Hydroxyphenyldecanoyl CoA | Pre existent Polyhydroxyalkanoate granule + 3 Hydroxyphenyldecanoyl CoA -> C100 Medium chain length phenyl Polyhydroxyalkanoate + Coenzyme A | cytosol | - | phaA [PP_5003] | -
Poly 3 hydroxyalkanoate depolymerase  Phenyl C100 | C100 Medium chain length phenyl Polyhydroxyalkanoate + H2O -> Pre existent Polyhydroxyalkanoate granule + 3 Hydroxy 10 phenyldecanoic acid + H+ | cytosol | - | phaB [PP_5004] | -
Poly  3 hydroxyalkanoate  polymerase  R 3 Hydroxyphenylbutyryl CoA | Pre existent Polyhydroxyalkanoate granule + 3 Hydroxyphenylbutanoyl CoA -> C40 Medium chain length phenyl Polyhydroxyalkanoate + Coenzyme A | cytosol | - | phaA [PP_5003] | -
Poly 3 hydroxyalkanoate depolymerase  Phenyl C40 | C40 Medium chain length phenyl Polyhydroxyalkanoate + H2O -> Pre existent Polyhydroxyalkanoate granule + 3 Hydroxyphenylbutanoic acid + H+ | cytosol | - | phaB [PP_5004] | -
Poly  3 hydroxyalkanoate  polymerase  R 3 Hydroxyphenylpentanoyl CoA | Pre existent Polyhydroxyalkanoate granule + 3 Hydroxyphenylpentanoyl CoA -> C50 Medium chaing length phenyl Polyhydroxyalkanoate + Coenzyme A | cytosol | - | phaC-II [PP_5005] or phaA [PP_5003] | -
Poly 3 hydroxyalkanoate depolymerase  Phenyl C50 | C50 Medium chaing length phenyl Polyhydroxyalkanoate + H2O -> Pre existent Polyhydroxyalkanoate granule + 3 Hydroxy 5 phenylpentanoic acic + H+ | cytosol | - | phaB [PP_5004] | -
Poly  3 hydroxyalkanoate  polymerase  R 3 Hydroxyphenylhexanoyl CoA | Pre existent Polyhydroxyalkanoate granule + 3 Hydroxyphenylhexanoyl CoA -> C60 Medium chaing length phenyl Polyhydroxyalkanoate + Coenzyme A | cytosol | - | phaA [PP_5003] | -
Poly 3 hydroxyalkanoate depolymerase  Phenyl C60 | C60 Medium chaing length phenyl Polyhydroxyalkanoate + H2O -> Pre existent Polyhydroxyalkanoate granule + 3 Hydroxy 6 phenylhexanoic acid + H+ | cytosol | - | phaB [PP_5004] | -
Poly  3 hydroxyalkanoate  polymerase  R 3 Hydroxyphenylheptanoyl CoA | Pre existent Polyhydroxyalkanoate granule + 3 Hydroxyphenylheptanoyl CoA -> C70 Medium chain length phenyl Polyhydroxyalkanoate + Coenzyme A | cytosol | - | phaA [PP_5003] | -
Poly 3 hydroxyalkanoate depolymerase  Phenyl C70 | C70 Medium chain length phenyl Polyhydroxyalkanoate + H2O -> Pre existent Polyhydroxyalkanoate granule + 3 Hydroxy 7 phenylheptanoic acid + H+ | cytosol | - | phaB [PP_5004] | -
Poly  3 hydroxyalkanoate  polymerase  R 3 Hydroxyphenyloctanoyl CoA | Pre existent Polyhydroxyalkanoate granule + 3 Hydroxyphenyloctanoyl CoA -> C80 Medium chain length phenyl Polyhydroxyalkanoate + Coenzyme A | cytosol | - | phaA [PP_5003] | -
Poly 3 hydroxyalkanoate depolymerase  Phenyl C80 | C80 Medium chain length phenyl Polyhydroxyalkanoate + H2O -> Pre existent Polyhydroxyalkanoate granule + 3 Hydroxy 8 phenyloctanoic acid + H+ | cytosol | - | phaB [PP_5004] | -
Poly  3 hydroxyalkanoate  polymerase  R 3 Hydroxyphenylnonanoyl CoA | Pre existent Polyhydroxyalkanoate granule + 3 Hydroxyphenylnonanoyl CoA -> C90 Medium chain length phenyl Polyhydroxyalkanoate + Coenzyme A | cytosol | - | phaA [PP_5003] | -
Poly 3 hydroxyalkanoate depolymerase  Phenyl C90 | C90 Medium chain length phenyl Polyhydroxyalkanoate + H2O -> Pre existent Polyhydroxyalkanoate granule + 3 Hydroxy 9 phenylnonanoic acid + H+ | cytosol | - | phaB [PP_5004] | -
Poly  3 hydroxyalkanoate  polymerase  R 3 Hydroxyacetylthiobutanoyl CoA | Pre existent Polyhydroxyalkanoate granule + 3 Hydroxy 4 acetylthiobutanyl CoA -> C40 Medium chain length acetylthio Polyhydroxyalkanoate + Coenzyme A | cytosol | - | phaA [PP_5003] or phaC-II [PP_5005] | -
Poly 3 hydroxyalkanoate depolymerase  Acetylthio C40 | C40 Medium chain length acetylthio Polyhydroxyalkanoate + H2O -> Pre existent Polyhydroxyalkanoate granule + 3 Hydroxy 4 acetylthiobutanoic acid + H+ | cytosol | - | phaB [PP_5004] | -
Poly  3 hydroxyalkanoate  polymerase  R 3 Hydroxyacetylthiohexanoyl CoA | Pre existent Polyhydroxyalkanoate granule + 3 Hydroxy 6 acetylthiohexanoyl CoA -> C60 Medium chain length acetylthio Polyhydroxyalkanoate + Coenzyme A | cytosol | - | phaA [PP_5003] or phaC-II [PP_5005] | -
Poly 3 hydroxyalkanoate depolymerase  Acetylthio C60 | C60 Medium chain length acetylthio Polyhydroxyalkanoate + H2O -> Pre existent Polyhydroxyalkanoate granule + 3 Hydroxy 6acetylthiohexanoic acid + H+ | cytosol | - | phaB [PP_5004] | -
R 3 Hydroxyacid Acyl CoA Synthetase  Acetylthio C60 | 3 Hydroxy 6acetylthiohexanoic acid + ATP + Coenzyme A -> 3 Hydroxy 6 acetylthiohexanoyl CoA + AMP + Diphosphate | cytosol | - | fadD-I [PP_4549] or fadD-II [PP_4550] | -
3 hydroxyacyl Coa dehydratase   3R  3 hydroxy 6 acetylthiohexanoyl CoA | 3 Hydroxy 6 acetylthiohexanoyl CoA <-> 6 acetylthiohex 2 enoyl CoA + H2O | cytosol | - | PP_4817 or PP_4552 | -
R hydroxy acetylthio acyl CoA thioesterase  Acetylthio C60 | 3 Hydroxy 6 acetylthiohexanoyl CoA + H2O -> 3 Hydroxy 6acetylthiohexanoic acid + Coenzyme A + H+ | cytosol | - | tesB [PP_4762] | -
R  Hydroxyacyl CoANADP oxidoreductase | 3 Oxo 6 acetylthiohexanoyl CoA + H+ + Nicotinamide adenine dinucleotide phosphate - reduced <-> 3 Hydroxy 6 acetylthiohexanoyl CoA + Nicotinamide adenine dinucleotide phosphate | cytosol | - | fabG [PP_1914] | -
R 3 Hydroxyacid Acyl CoA Synthetase  Acetylthio C40 | 3 Hydroxy 4 acetylthiobutanoic acid + ATP + Coenzyme A -> 3 Hydroxy 4 acetylthiobutanyl CoA + AMP + Diphosphate | cytosol | - | fadD-I [PP_4549] or fadD-II [PP_4550] | -
3 hydroxyacyl Coa dehydratase   3R  3 hydroxy 4 acetylthiobutanoyl CoA | 3 Hydroxy 4 acetylthiobutanyl CoA <-> 4 acetylthiobut 2 enoyl CoA + H2O | cytosol | - | PP_4817 | -
R hydroxy acetylthio acyl CoA thioesterase  Acetylthio C40 | 3 Hydroxy 4 acetylthiobutanyl CoA + H2O -> 3 Hydroxy 4 acetylthiobutanoic acid + Coenzyme A + H+ | cytosol | - | tesB [PP_4762] | -
R 3 Hydroxyacid Acyl CoA Synthetase  Phenyl C90 | 3 Hydroxy 9 phenylnonanoic acid + ATP + Coenzyme A -> 3 Hydroxyphenylnonanoyl CoA + AMP + Diphosphate | cytosol | - | fadD-I [PP_4549] or fadD-II [PP_4550] | -
3 hydroxyacyl Coa dehydratase   3R  3 hydroxyphenylnonanoyl CoA | 3 Hydroxyphenylnonanoyl CoA <-> H2O + Phenyl nona 2 enoyl CoA | cytosol | - | PP_4817 or PP_4552 | -
R hydroxy phenyl acyl CoA thioesterase  Phenyl C90 | 3 Hydroxyphenylnonanoyl CoA + H2O -> 3 Hydroxy 9 phenylnonanoic acid + Coenzyme A + H+ | cytosol | - | tesB [PP_4762] | -
R  Hydroxyacyl CoANADP oxidoreductase | 3 Oxophenylnonanoyl CoA + H+ + Nicotinamide adenine dinucleotide phosphate - reduced <-> 3 Hydroxyphenylnonanoyl CoA + Nicotinamide adenine dinucleotide phosphate | cytosol | - | fabG [PP_1914] | -
R 3 Hydroxyacid Acyl CoA Synthetase  Phenyl C80 | 3 Hydroxy 8 phenyloctanoic acid + ATP + Coenzyme A -> 3 Hydroxyphenyloctanoyl CoA + AMP + Diphosphate | cytosol | - | fadD-I [PP_4549] or fadD-II [PP_4550] | -
3 hydroxyacyl Coa dehydratase   3R  3 hydroxyphenyloctanoyl CoA | 3 Hydroxyphenyloctanoyl CoA <-> H2O + Phenyl octa 2 enoyl CoA | cytosol | - | PP_4817 or PP_4552 | -
R hydroxy phenyl acyl CoA thioesterase  Phenyl C80 | 3 Hydroxyphenyloctanoyl CoA + H2O -> 3 Hydroxy 8 phenyloctanoic acid + Coenzyme A + H+ | cytosol | - | tesB [PP_4762] | -
R  Hydroxyacyl CoANADP oxidoreductase | 3 Oxophenyloctanoyl CoA + H+ + Nicotinamide adenine dinucleotide phosphate - reduced <-> 3 Hydroxyphenyloctanoyl CoA + Nicotinamide adenine dinucleotide phosphate | cytosol | - | fabG [PP_1914] | -
R 3 Hydroxyacid Acyl CoA Synthetase  Phenyl C70 | 3 Hydroxy 7 phenylheptanoic acid + ATP + Coenzyme A -> 3 Hydroxyphenylheptanoyl CoA + AMP + Diphosphate | cytosol | - | fadD-I [PP_4549] or fadD-II [PP_4550] | -
3 hydroxyacyl Coa dehydratase   3R  3 hydroxyphenylheptanoyl CoA | 3 Hydroxyphenylheptanoyl CoA <-> H2O + Phenyl hepta 2 enoyl CoA | cytosol | - | PP_4817 or PP_4552 | -
R hydroxy phenyl acyl CoA thioesterase  Phenyl C70 | 3 Hydroxyphenylheptanoyl CoA + H2O -> 3 Hydroxy 7 phenylheptanoic acid + Coenzyme A + H+ | cytosol | - | tesB [PP_4762] | -
R  Hydroxyacyl CoANADP oxidoreductase | 3 Oxophenylheptanoyl CoA + H+ + Nicotinamide adenine dinucleotide phosphate - reduced <-> 3 Hydroxyphenylheptanoyl CoA + Nicotinamide adenine dinucleotide phosphate | cytosol | - | fabG [PP_1914] | -
R 3 Hydroxyacid Acyl CoA Synthetase  Phenyl C60 | 3 Hydroxy 6 phenylhexanoic acid + ATP + Coenzyme A -> 3 Hydroxyphenylhexanoyl CoA + AMP + Diphosphate | cytosol | - | fadD-I [PP_4549] or fadD-II [PP_4550] | -
3 hydroxyacyl Coa dehydratase   3R  3 hydroxyphenylhexanoyl CoA | 3 Hydroxyphenylhexanoyl CoA <-> H2O + Phenyl hexa 2 enoyl CoA | cytosol | - | PP_4817 or PP_4552 | -
R hydroxy phenyl acyl CoA thioesterase  Phenyl C60 | 3 Hydroxyphenylhexanoyl CoA + H2O -> 3 Hydroxy 6 phenylhexanoic acid + Coenzyme A + H+ | cytosol | - | tesB [PP_4762] | -
R  Hydroxyacyl CoANADP oxidoreductase | 3 Oxophenylhexanoyl CoA + H+ + Nicotinamide adenine dinucleotide phosphate - reduced <-> 3 Hydroxyphenylhexanoyl CoA + Nicotinamide adenine dinucleotide phosphate | cytosol | - | fabG [PP_1914] | -
R 3 Hydroxyacid Acyl CoA Synthetase  Phenyl C50 | 3 Hydroxy 5 phenylpentanoic acic + ATP + Coenzyme A -> 3 Hydroxyphenylpentanoyl CoA + AMP + Diphosphate | cytosol | - | fadD-I [PP_4549] or fadD-II [PP_4550] | -
3 hydroxyacyl Coa dehydratase   3R  3 hydroxyphenylpentanoyl CoA | 3 Hydroxyphenylpentanoyl CoA <-> H2O + Phenyl pent 2 enoyl CoA | cytosol | - | PP_4817 or PP_4552 | -
R hydroxy phenyl acyl CoA thioesterase  Phenyl C50 | 3 Hydroxyphenylpentanoyl CoA + H2O -> 3 Hydroxy 5 phenylpentanoic acic + Coenzyme A + H+ | cytosol | - | tesB [PP_4762] | -
R  Hydroxyacyl CoANADP oxidoreductase | 3 Oxophenylpentanoyl CoA + H+ + Nicotinamide adenine dinucleotide phosphate - reduced <-> 3 Hydroxyphenylpentanoyl CoA + Nicotinamide adenine dinucleotide phosphate | cytosol | - | fabG [PP_1914] | -
R 3 Hydroxyacid Acyl CoA Synthetase  Phenyl C40 | 3 Hydroxyphenylbutanoic acid + ATP + Coenzyme A -> 3 Hydroxyphenylbutanoyl CoA + AMP + Diphosphate | cytosol | - | fadD-I [PP_4549] or fadD-II [PP_4550] | -
3 hydroxyacyl Coa dehydratase   3R  3 hydroxyphenylbutanoyl CoA | 3 Hydroxyphenylbutanoyl CoA <-> H2O + 4 Phenyl but 2 enoyl CoA | cytosol | - | PP_4817 | -
R hydroxy phenyl acyl CoA thioesterase  Phenyl C40 | 3 Hydroxyphenylbutanoyl CoA + H2O -> 3 Hydroxyphenylbutanoic acid + Coenzyme A + H+ | cytosol | - | tesB [PP_4762] | -
R  Hydroxyacyl CoANADP oxidoreductase | 3 Oxophenylbutanoyl CoA + H+ + Nicotinamide adenine dinucleotide phosphate - reduced <-> 3 Hydroxyphenylbutanoyl CoA + Nicotinamide adenine dinucleotide phosphate | cytosol | - | fabG [PP_1914] | -
R 3 Hydroxyacid Acyl CoA Synthetase  Phenyl C100 | 3 Hydroxy 10 phenyldecanoic acid + ATP + Coenzyme A -> 3 Hydroxyphenyldecanoyl CoA + AMP + Diphosphate | cytosol | - | fadD-I [PP_4549] or fadD-II [PP_4550] | -
3 hydroxyacyl Coa dehydratase   3R  3 hydroxyphenyldecanoyl CoA | 3 Hydroxyphenyldecanoyl CoA <-> H2O + Phenyl deca 2 enoyl CoA | cytosol | - | PP_4817 | -
R hydroxy phenyl acyl CoA thioesterase  Phenyl C100 | 3 Hydroxyphenyldecanoyl CoA + H2O -> 3 Hydroxy 10 phenyldecanoic acid + Coenzyme A + H+ | cytosol | - | tesB [PP_4762] | -
R  Hydroxyacyl CoANADP oxidoreductase | 3 Oxophenyldecanoyl CoA + H+ + Nicotinamide adenine dinucleotide phosphate - reduced <-> 3 Hydroxyphenyldecanoyl CoA + Nicotinamide adenine dinucleotide phosphate | cytosol | - | fabG [PP_1914] | -
R 3 Hydroxyacid Acyl CoA Synthetase  C90 | 3 hydroxynonanoic acid + ATP + Coenzyme A -> 3 Hydroxynonanoyl CoA + AMP + Diphosphate | cytosol | - | (fadD-I [PP_4549] or fadD-II [PP_4550]) or PP_0763 | -
3 hydroxyacyl Coa dehydratase   3R  3 hydroxynonanoyl CoA | 3 Hydroxynonanoyl CoA <-> H2O + Nona 2 enoyl CoA | cytosol | - | PP_4817 or PP_4552 | -
R hydroxy acyl CoA thioesterase  C90 | 3 Hydroxynonanoyl CoA + H2O -> 3 hydroxynonanoic acid + Coenzyme A + H+ | cytosol | - | tesB [PP_4762] | -
3R  3 Hydroxyacyl CoANADP oxidoreductase | 3 Oxononanoyl CoA + H+ + Nicotinamide adenine dinucleotide phosphate - reduced <-> 3 Hydroxynonanoyl CoA + Nicotinamide adenine dinucleotide phosphate | cytosol | - | fabG [PP_1914] | -
R 3 Hydroxyacid Acyl CoA Synthetase  C70 | 3 hydroxyheptanoic acid + ATP + Coenzyme A -> 3 Hydroxyheptanoyl CoA + AMP + Diphosphate | cytosol | - | (fadD-I [PP_4549] or fadD-II [PP_4550]) or PP_0763 | -
3 hydroxyacyl Coa dehydratase   3R  3 hydroxyheptanoyl CoA | 3 Hydroxyheptanoyl CoA <-> H2O + Hep 2 enoyl CoA | cytosol | - | PP_4817 or PP_4552 | -
R hydroxy acyl CoA thioesterase  C70 | 3 Hydroxyheptanoyl CoA + H2O -> 3 hydroxyheptanoic acid + Coenzyme A + H+ | cytosol | - | tesB [PP_4762] | -
3R  3 Hydroxyacyl CoANADP oxidoreductase | 3 oxoheptanoyl CoA + H+ + Nicotinamide adenine dinucleotide phosphate - reduced <-> 3 Hydroxyheptanoyl CoA + Nicotinamide adenine dinucleotide phosphate | cytosol | - | fabG [PP_1914] | -
R 3 Hydroxyacid Acyl CoA Synthetase  C50 | 3 Hydroxypentanoic acid + ATP + Coenzyme A -> 3 Hydroxpypentoyl CoA + AMP + Diphosphate | cytosol | - | (fadD-I [PP_4549] or fadD-II [PP_4550]) or PP_0763 | -
3 hydroxyacyl Coa dehydratase   3R  3 hydroxypentanoyl CoA | 3 Hydroxpypentoyl CoA <-> H2O + Pent-2-enoyl-CoA | cytosol | - | PP_4817 or PP_4552 | -
R hydroxy acyl CoA thioesterase  C50 | 3 Hydroxpypentoyl CoA + H2O -> 3 Hydroxypentanoic acid + Coenzyme A + H+ | cytosol | - | tesB [PP_4762] | -
R 3 Hydroxyacid Acyl CoA Synthetase  C40 | ATP + (R)-3-Hydroxybutanoate + Coenzyme A -> (R)-3-Hydroxybutyryl-CoA + AMP + Diphosphate | cytosol | - | (fadD-I [PP_4549] or fadD-II [PP_4550]) or PP_0763 | -
R hydroxy acyl CoA thioesterase  C40 | (R)-3-Hydroxybutyryl-CoA + H2O -> (R)-3-Hydroxybutanoate + Coenzyme A + H+ | cytosol | - | tesB [PP_4762] | -
(3R)-3-Hydroxybutanoyl-CoA hydro-lyase | (R)-3-Hydroxybutyryl-CoA <-> Crotonoyl-CoA + H2O | cytosol | 4.2.1.55 | PP_4817 | -
R 3 Hydroxyacid Acyl CoA Synthetase  C60 | 3 hydroxyhexanoic acid + ATP + Coenzyme A -> (R)-Hydroxyhexanoyl-CoA + AMP + Diphosphate | cytosol | - | (fadD-I [PP_4549] or fadD-II [PP_4550]) or PP_0763 | -
3 hydroxyacyl Coa dehydratase   3R  3 hydroxyhexanoyl CoA | (R)-Hydroxyhexanoyl-CoA <-> H2O + Trans-Hex-2-enoyl-CoA | cytosol | - | PP_4552 or PP_4817 | -
R hydroxy acyl CoA thioesterase  C60 | (R)-Hydroxyhexanoyl-CoA + H2O -> 3 hydroxyhexanoic acid + Coenzyme A + H+ | cytosol | - | tesB [PP_4762] | -
3R  3 Hydroxyacyl CoANADP oxidoreductase | 3-Oxohexanoyl-CoA + H+ + Nicotinamide adenine dinucleotide phosphate - reduced <-> (R)-Hydroxyhexanoyl-CoA + Nicotinamide adenine dinucleotide phosphate | cytosol | 1.1.1.36 | fabG [PP_1914] | -
R 3 Hydroxyacid Acyl CoA Synthetase  C142 | 3 hydroxy 5Z 8Z tetradecedienic acid + ATP + Coenzyme A -> 3 hydroxy 5Z 8Z tetradecedienyl CoA + AMP + Diphosphate | cytosol | - | (fadD-I [PP_4549] or fadD-II [PP_4550]) or PP_0763 | -
3 hydroxyacyl Coa dehydratase   3R  3 hydroxy 5Z 8Z  tetradecedienyl CoA | 3 hydroxy 5Z 8Z tetradecedienyl CoA <-> H2O + Trans cis cis tetradec 2 5 8 trienoyl CoA | cytosol | - | PP_4817 | -
R hydroxy acyl CoA thioesterase  C142 | 3 hydroxy 5Z 8Z tetradecedienyl CoA + H2O -> 3 hydroxy 5Z 8Z tetradecedienic acid + Coenzyme A + H+ | cytosol | - | tesB [PP_4762] | -
R  Hydroxyacyl CoANADP oxidoreductase | 3 oxo 5Z 8Z tetradec dienyl CoA + H+ + Nicotinamide adenine dinucleotide phosphate - reduced <-> 3 hydroxy 5Z 8Z tetradecedienyl CoA + Nicotinamide adenine dinucleotide phosphate | cytosol | - | fabG [PP_1914] | -
R 3 Hydroxyacid Acyl CoA Synthetase  C141 | 3 hydroxy 5Z tetradecenic acid + ATP + Coenzyme A -> 3 hydroxy 5Z tetradecenyl CoA + AMP + Diphosphate | cytosol | - | (fadD-I [PP_4549] or fadD-II [PP_4550]) or PP_0763 | -
3 hydroxyacyl Coa dehydratase   3R  3 hydroxy  5Z  tetradecenyl CoA | 3 hydroxy 5Z tetradecenyl CoA <-> H2O + Trans cis tetradeca 2 5 dienoyl CoA | cytosol | - | PP_4817 | -
R hydroxy acyl CoA thioesterase  C141 | 3 hydroxy 5Z tetradecenyl CoA + H2O -> 3 hydroxy 5Z tetradecenic acid + Coenzyme A + H+ | cytosol | - | tesB [PP_4762] | -
R  Hydroxyacyl CoANADP oxidoreductase | 3 oxo 5Z tetradecenyl CoA + H+ + Nicotinamide adenine dinucleotide phosphate - reduced <-> 3 hydroxy 5Z tetradecenyl CoA + Nicotinamide adenine dinucleotide phosphate | cytosol | - | fabG [PP_1914] | -
R 3 Hydroxyacid Acyl CoA Synthetase  C141 | 3 hydroxy cis myristol 7 en + ATP + Coenzyme A -> (R)-3-hydroxy-cis-myristol-7-eoyl-CoA + AMP + Diphosphate | cytosol | - | (fadD-I [PP_4549] or fadD-II [PP_4550]) or PP_0763 | -
3 hydroxyacyl Coa dehydratase   3R  3 hydroxy  7Z  tetradecenyl CoA | (R)-3-hydroxy-cis-myristol-7-eoyl-CoA <-> H2O + Trans cis tetradeca 2 7 dienoyl CoA | cytosol | - | PP_4817 | -
R hydroxy acyl CoA thioesterase  C141 | (R)-3-hydroxy-cis-myristol-7-eoyl-CoA + H2O -> 3 hydroxy cis myristol 7 en + Coenzyme A + H+ | cytosol | - | tesB [PP_4762] | -
R  Hydroxyacyl CoANADP oxidoreductase | 3 oxo 7Z tetradecenyl CoA + H+ + Nicotinamide adenine dinucleotide phosphate - reduced <-> (R)-3-hydroxy-cis-myristol-7-eoyl-CoA + Nicotinamide adenine dinucleotide phosphate | cytosol | - | fabG [PP_1914] | -
R 3 Hydroxyacid Acyl CoA Synthetase  C140 | 3 Hydroxytetradecanoic acid + ATP + Coenzyme A -> (R)-3-hydroxytetradecanoyl-coa + AMP + Diphosphate | cytosol | - | (fadD-I [PP_4549] or fadD-II [PP_4550]) or PP_0763 | -
3 hydroxyacyl Coa dehydratase   3R  3 hydroxytetradecanoyl CoA | (R)-3-hydroxytetradecanoyl-coa <-> H2O + Trans-Tetradec-2-enoyl-CoA | cytosol | - | PP_4817 | -
R hydroxy acyl CoA thioesterase  C140 | (R)-3-hydroxytetradecanoyl-coa + H2O -> 3 Hydroxytetradecanoic acid + Coenzyme A + H+ | cytosol | - | tesB [PP_4762] | -
3R  3 Hydroxyacyl CoANADP oxidoreductase | 3-Oxotetradecanoyl-CoA + H+ + Nicotinamide adenine dinucleotide phosphate - reduced <-> (R)-3-hydroxytetradecanoyl-coa + Nicotinamide adenine dinucleotide phosphate | cytosol | 1.1.1.36 | fabG [PP_1914] | -
R 3 Hydroxyacid Acyl CoA Synthetase  C121d6 | 3 Hydroxydodecanoic 6 en acid + ATP + Coenzyme A -> 3 hydroxy 6Z dodedecenyl CoA + AMP + Diphosphate | cytosol | - | (fadD-I [PP_4549] or fadD-II [PP_4550]) or PP_0763 | -
3 hydroxyacyl Coa dehydratase   R  3 hydroxy  6Z  dodedecenyl CoA | 3 hydroxy 6Z dodedecenyl CoA <-> Trans cis dodedec 2 6 dienoyl CoA + H2O | cytosol | - | PP_4817 | -
R hydroxy acyl CoA thioesterase  C121d6 | 3 hydroxy 6Z dodedecenyl CoA + H2O -> 3 Hydroxydodecanoic 6 en acid + Coenzyme A + H+ | cytosol | - | tesB [PP_4762] | -
R  Hydroxyacyl CoANADP oxidoreductase | 3 oxo 6Z dodedecenyl CoA + H+ + Nicotinamide adenine dinucleotide phosphate - reduced <-> 3 hydroxy 6Z dodedecenyl CoA + Nicotinamide adenine dinucleotide phosphate | cytosol | - | fabG [PP_1914] | -
R 3 Hydroxyacid Acyl CoA Synthetase  C121 | 3 Hydroxydodecanoic 5 en acid + ATP + Coenzyme A -> (R)-Hydroxydodecanoyl-5-en-CoA + AMP + Diphosphate | cytosol | - | (fadD-I [PP_4549] or fadD-II [PP_4550]) or PP_0763 | -
3 hydroxyacyl Coa dehydratase   3R  3 hydroxy  5Z  dodedecenyl CoA | (R)-Hydroxydodecanoyl-5-en-CoA <-> Trans cis dodedeca 2 5 dienoyl CoA + H2O | cytosol | - | PP_4817 | -
R hydroxy acyl CoA thioesterase  C121 | (R)-Hydroxydodecanoyl-5-en-CoA + H2O -> 3 Hydroxydodecanoic 5 en acid + Coenzyme A + H+ | cytosol | - | tesB [PP_4762] | -
R  Hydroxyacyl CoANADP oxidoreductase | 3 oxo 5Z dodedecenyl CoA + H+ + Nicotinamide adenine dinucleotide phosphate - reduced <-> (R)-Hydroxydodecanoyl-5-en-CoA + Nicotinamide adenine dinucleotide phosphate | cytosol | - | fabG [PP_1914] | -
R 3 Hydroxyacid Acyl CoA Synthetase  C120 | 3 Hydroxydodecanoic acid + ATP + Coenzyme A -> (R)-3-Hydroxydodecanoyl-CoA + AMP + Diphosphate | cytosol | - | (fadD-I [PP_4549] or fadD-II [PP_4550]) or PP_0763 | -
3 hydroxyacyl Coa dehydratase   3R  3 hydroxydodecanoyl CoA | (R)-3-Hydroxydodecanoyl-CoA <-> Trans-Dodec-2-enoyl-CoA + H2O | cytosol | - | PP_4817 | -
R hydroxy acyl CoA thioesterase  C120 | (R)-3-Hydroxydodecanoyl-CoA + H2O -> 3 Hydroxydodecanoic acid + Coenzyme A + H+ | cytosol | - | tesB [PP_4762] | -
R  Hydroxyacyl CoANADP oxidoreductase | 3-Oxododecanoyl-CoA + H+ + Nicotinamide adenine dinucleotide phosphate - reduced <-> (R)-3-Hydroxydodecanoyl-CoA + Nicotinamide adenine dinucleotide phosphate | cytosol | - | fabG [PP_1914] | -
R 3 Hydroxyacid Acyl CoA Synthetase  C101 | 3 Hydroxy 4Z decenic acid + ATP + Coenzyme A -> 3 Hydroxy 4Z decenoyl CoA + AMP + Diphosphate | cytosol | - | (fadD-I [PP_4549] or fadD-II [PP_4550]) or PP_0763 | -
3 hydroxyacyl Coa dehydratase   R  3 hydroxy  4Z  decenyl CoA | 3 Hydroxy 4Z decenoyl CoA <-> 2 trans 4 cis decadienoyl CoA + H2O | cytosol | - | PP_4817 | -
R hydroxy phenyl acyl CoA thioesterase  C101 | 3 Hydroxy 4Z decenoyl CoA + H2O -> 3 Hydroxy 4Z decenic acid + Coenzyme A + H+ | cytosol | - | tesB [PP_4762] | -
3R  3 Hydroxyacyl CoANADP oxidoreductase | 3 oxo 4Z decenoyl CoA + H+ + Nicotinamide adenine dinucleotide phosphate - reduced <-> 3 Hydroxy 4Z decenoyl CoA + Nicotinamide adenine dinucleotide phosphate | cytosol | - | fabG [PP_1914] | -
R 3 Hydroxyacid Acyl CoA Synthetase  C100 | 3 hydroxydecanoic acid + ATP + Coenzyme A -> (R)-Hydroxydecanoyl-CoA + AMP + Diphosphate | cytosol | - | (fadD-I [PP_4549] or fadD-II [PP_4550]) or PP_0763 | -
3 hydroxyacyl Coa dehydratase   3R  3 hydroxydecanoyl CoA | (R)-Hydroxydecanoyl-CoA <-> Trans-Dec-2-enoyl-CoA + H2O | cytosol | - | PP_4817 | -
R hydroxy acyl CoA thioesterase  C100 | (R)-Hydroxydecanoyl-CoA + H2O -> 3 hydroxydecanoic acid + Coenzyme A + H+ | cytosol | - | tesB [PP_4762] | -
3R  3 Hydroxyacyl CoANADP oxidoreductase | 3-Oxodecanoyl-CoA + H+ + Nicotinamide adenine dinucleotide phosphate - reduced <-> (R)-Hydroxydecanoyl-CoA + Nicotinamide adenine dinucleotide phosphate | cytosol | 1.1.1.36 | fabG [PP_1914] | -
R 3 Hydroxyacid Acyl CoA Synthetase  C80 | 3 hydroxyoctanoic acid + ATP + Coenzyme A -> (R)-Hydroxyoctanoyl-CoA + AMP + Diphosphate | cytosol | - | (fadD-I [PP_4549] or fadD-II [PP_4550]) or PP_0763 | -
3 hydroxyacyl Coa dehydratase   3R  3 hydroxyoctanoyl CoA | (R)-Hydroxyoctanoyl-CoA <-> H2O + Trans-Oct-2-enoyl-CoA | cytosol | - | PP_4552 or PP_4817 | -
R hydroxy acyl CoA thioesterase  C80 | (R)-Hydroxyoctanoyl-CoA + H2O -> 3 hydroxyoctanoic acid + Coenzyme A + H+ | cytosol | - | tesB [PP_4762] | -
3R  3 Hydroxyacyl CoANADP oxidoreductase | 3-Oxooctanoyl-CoA + H+ + Nicotinamide adenine dinucleotide phosphate - reduced <-> (R)-Hydroxyoctanoyl-CoA + Nicotinamide adenine dinucleotide phosphate | cytosol | 1.1.1.36 | fabG [PP_1914] | -
3 Hydroxy 4 Acetylthiobutanoyl CoA Hydrolase | 3 Hydroxy 4 acetylthiobutanyl CoA + H2O -> 3 Hydroxy 4 acetylthiobutanoic acid + Coenzyme A + H+ | cytosol | - | tesB [PP_4762] | -
R 3 Hydroxyacid Acyl CoA Synthetase  C160 | 3 Hydroxyhexadecanoic acid + ATP + Coenzyme A -> 3 Hydroxyhexadecanoyl CoA + AMP + Diphosphate | cytosol | - | PP_0763 or (fadD-I [PP_4549] or fadD-II [PP_4550]) | -
3 hydroxyacyl Coa dehydratase   3R  3 hydroxyhexadecanoyl CoA | 3 Hydroxyhexadecanoyl CoA <-> H2O + Trans-Hexadec-2-enoyl-CoA | cytosol | - | PP_4817 | -
R hydroxy acyl CoA thioesterase  C160 | 3 Hydroxyhexadecanoyl CoA + H2O -> 3 Hydroxyhexadecanoic acid + Coenzyme A + H+ | cytosol | - | tesB [PP_4762] | -

Genes: PP_1408, fadD-I, fadD-II, PP_0763, tesB, phaB, phaA, phaC-II, PP_4817, PP_4552, fabG